Organism: Homo sapiens

Steps (the source gives no order):

Step 1: Na+/H+ exchanger transport (at trans-golgi membrane)
Equation: H+ [Golgi lumen] + Na+ [cytosol] -> Na+ [Golgi lumen] + H+ [cytosol]
Enzyme or catalyst: SLC9A7/8 [Golgi membrane], sodium:proton antiporter activity
NHE7 and 8 (SLC9A7,8) (Nakamura N et al, 2005) are expressed ubiquitously and thought to play a housekeeping role in pH homeostasis in the trans-golgi network.
Where:
  SLC9A7/8 = any of SLC9A7, SLC9A8
Evidence (PubMed): 11279194, 15522866

Step 2: Na+/H+ exchanger transport (at late endosome membrane)
Equation: Na+ [cytosol] + H+ [late endosome lumen] -> Na+ [late endosome lumen] + H+ [cytosol]
Enzyme or catalyst: SLC9A9 [late endosome membrane], sodium:proton antiporter activity
NHE9 (SLC9A9) (Nakamura al. 2005) is expressed ubiquitously and thought to play a housekeeping role in pH homeostasis in the late endosome membrane.
Evidence (PubMed): 15522866

Step 3: Na+/H+ exchanger transport (at cell membrane)
Equation: Na+ [extracellular region] + H+ [cytosol] -> Na+ [cytosol] + H+ [extracellular region]
Enzyme or catalyst: SLC9A1-5 [plasma membrane], sodium:proton antiporter activity
NHE1 (SLC9A1) is present in most cells and is the most extensively characterized member of this family (Sardet C et al, 1989). NHE2-4 (SLC9A2-4) (Malakooti J et al, 1999; Brant SR et al, 1995) are expressed mainly in the kidney and GI tract. NHE5 (SLC9A5) (Baird NR et al, 1999) is highly expressed in neuronal-enriched areas of the CNS.
Where:
  SLC9A1-5 = any of SLC9A1, SLC9A2, SLC9A3, SLC9A4, SLC9A5
Evidence (PubMed): 7631746, 2536298, 10444453, 9933641

Step 4: Na+/H+ exchanger transport (at early endosome membrane)
Equation: H+ [early endosome lumen] + Na+ [cytosol] -> H+ [cytosol] + Na+ [early endosome lumen]
Enzyme or catalyst: SLC9A6,7 [early endosome membrane], sodium:proton antiporter activity
NHE6 (SLC9A6) (Brett CL et al, 2002; Nakamura N et al, 2005) is expressed ubiquitously and thought to play a housekeeping role in pH homeostasis in early endosomes.
Where:
  SLC9A6,7 = any of SLC9A6, SLC9A7
Evidence (PubMed): 15522866, 11940519

Genes (9): SLC9A1, SLC9A2, SLC9A3, SLC9A4, SLC9A5, SLC9A6, SLC9A7, SLC9A8, SLC9A9

These steps make up the pathway: Sodium/Proton exchangers
Reactome R-HSA-425986; GO: sodium ion transmembrane transport (GO:0035725)

Parent pathway: Metal ion SLC transporters

The SLC9 gene family encode proteins (sodium/proton exchangers, NHE or NHX) which exchange sodium (influx) for protons (efflux) electroneutrally. This mechanism is important because many metabolic processes generate acids which need to be removed to maintain pH. This is the major proton extruding system in cells, driven by the inward sodium ion chemical gradient. To date, there are eleven NHE genes, NHE1-11. NHE1-5 exchange cations at the cell membrane. NHE6-9 exchange cations at endosomal membranes or the trans-golgi network membranes.
Evidence (PubMed): 12845533, 11279194, 15522866